# Ciraparantag acetate (USAN)
KEGG drug D10869

Properties:
Formula: C22H48N12O2. (C2H4O2)x

Efficacy:
Anticoagulant reversal

Comment:
Anticoagulant (Dabigatran, Rivaroxaban, Apixaban,
Edoxaban, low molecular weight heparin) repersal
Chemical structure group: DG01988

Cross-references:
CAS: 1644388-83-9
PubChem: 319902669
